SEED subsystem: D-gluconate and ketogluconates metabolism

A scenario is the conversion of a defined substrate into a defined product. Each reaction list is pooled over the scenarios named above it and their alternative paths, so a single conversion may use only some of its reactions.

Scenario: Dehydrogluconate to Phosphogluconate (paths 1, 2)
  ATP + GLCN <=> ADP + H+ + 6-Phospho-D-gluconate (EC 2.7.1.12)
  NADP + GLCN <=> NADPH + H+ + 2-Dehydro-D-gluconate (EC 1.1.1.215)
  NADP + GLCN <=> NADPH + H+ + 5-Dehydrogluconate (EC 1.1.1.69)
  NAD + L-Idonate <=> NADH + H+ + 5-Dehydrogluconate (EC 1.1.1.264, 1.1.1.366)
  NADP + L-Idonate <=> NADPH + H+ + 5-Dehydrogluconate (EC 1.1.1.128, 1.1.1.264)
  FAD + GLCN <=> 2-Dehydro-D-gluconate + FADH2 (EC 1.1.99.3)

Scenario: Dehydrogluconate to Phosphogluconate (path 3)
  ATP + GLCN <=> ADP + H+ + 6-Phospho-D-gluconate (EC 2.7.1.12)
  NADP + GLCN <=> NADPH + H+ + 2-Dehydro-D-gluconate (EC 1.1.1.215)
  NADP + GLCN <=> NADPH + H+ + 5-Dehydrogluconate (EC 1.1.1.69)
  NAD + L-Idonate <=> NADH + H+ + 5-Dehydrogluconate (EC 1.1.1.264, 1.1.1.366)
  NADP + L-Idonate <=> NADPH + H+ + 5-Dehydrogluconate (EC 1.1.1.128, 1.1.1.264)

Scenario: Dehydrogluconate to Phosphogluconate (path 4)
  ATP + GLCN <=> ADP + H+ + 6-Phospho-D-gluconate (EC 2.7.1.12)
  NADP + GLCN <=> NADPH + H+ + 2-Dehydro-D-gluconate (EC 1.1.1.215)